Pathway figure: Type 1 diabetes pathogenesis and B cell protective factors
Paper: Have we pushed the needle for treatment of Type 1 diabetes?. Nida Naushad, et al. Curr Opin Immunol. ;49:44-50. PMC5937133, F1
Automatic matches of the figure's words to Homo sapiens gene names (unchecked): APC, CD4, IFNG, TNF
Automatic matches of the figure's words to Mus musculus gene names (unchecked): Apc, Cd4, Ifng, Tnf

Caption: Type 1 diabetes pathogenesis and β cell protective factors. CD8+ effector T cells are considered the mediators of β cell killing, with the final common pathway involving a multitude of cells including autoreactive CD4+, CD8+, and B cells, failures of Tregs, and β cells that have changed susceptibly to killing and apoptosis. The pathogenesis is thought to begin with the release of β cell antigens, which antigen presenting cells (APCs) uptake and present to CD4+ and CD8+ T cells by Class II and Class I major histocompatibility molecules (MHC II and MHC I). This activates several pathways that ultimately lead to the immune destruction of β cells, via FasL-mediated apoptosis, release of chemokines and cytokines, and direct cytolytic killing. Recent studies have focused on new therapeutic targets that may help protect β cells from immune attack (highlighted in blue). These include therapies that target immune dysregulation, such as IL-2 and Treg infusions. There is also interest in understanding how intrinsic factors in β cells affect their response to immune attack and immune therapies. Endoplasmic reticulum stress may contribute to β cell death, and the tyrosine kinase inhibitor imatinib may inhibit this pathway. There is also some evidence that β cell dedifferentiation contributes to the pathology of T1D, with a subpopulation that is able to resist immune killing, which has increased expression of immune inhibitory proteins like PD-L1. Therapies that target these protective factors, used in combination with other immune therapies, could be beneficial for the treatment of T1D.
